afzelin
Homo sapiens, Comparative Toxicogenomics Database, MeSH C477954

Afzelin results in increased expression of mRNA:
- MITF, TYR, TYRP1 (PMID 27287415)

Afzelin results in increased expression of protein:
- MITF, TYRP1 (PMID 27287415)

Interactions in context:
- afzelin results in increased expression of and results in increased activity of TYR protein (PMID 27287415)

Effects on cell and tissue processes:
- afzelin results in increased melanin biosynthetic process, in Epidermis, Melanocytes (PMID 27287415)
